PDE4B: pathway-derived functional interactions
Reactome functional interaction network. Organism: Homo sapiens.

PDE4B is acted on by [catalysis] PRKACA, PRKACB, PRKACG.
PDE4B is inhibited by (-) [inhibition] PPP1R1B.